# D-glucopyranose
Type: small molecule
Organism: Homo sapiens
Identifier: CHEBI:4167

Curated causal relations that act on it:
- B4GALT1 (Beta-1,4-galactosyltransferase 1) down-regulates the quantity of D-glucopyranose (small molecule) by chemical modification.
  Evidence (PMID 16157350; Homo sapiens): Beta-1,4-Galactosyltransferase-I (beta4Gal-T1) transfers galactose from UDP-galactose to N-acetylglucosamine (GlcNAc) residues of the branched N-linked oligosaccharide chains of glycoproteins.